Acetylcholine synthesis
Rattus norvegicus pathway, WikiPathways WP360
Classified as: acetylcholine metabolic pathway

Acetylcholine is an important neurotransmitter. It can be rapidly released in the synaptic cleft upon activation of the neuron. In the synaptic cleft the compound is degraded rapidly into choline and acetate, this is essential for proper neuronal functioning. Choline and Acetate are taken up into the cytosol and recycled for the next activation.

Steps of the pathway (the order is not curated; it follows the arrows of the diagram):
1. Pyruvate from Glycolysis -> Acetyl-CoA (catalysed by Pdha1:Pdha2 complex)
2. Acetyl-CoA -> Acetylcholine (also taking part, side not shown in the drawing: Choline; catalysed by Chat)
3. Acetylcholine -> Acetate + Choline (catalysed by Ache)
4. Acetate -> Acetyl-CoA
5. Phosphorylcholine -> Cytidine Diphosphate Choline (catalysed by Pcyt1a)
6. Phosphorylcholine -> Choline
7. Cytidine Diphosphate Choline -> Phosphatidylethanolamine
8. Phosphatidylethanolamine -> Phosphatidylcholine (catalysed by Pemt)
9. Phosphatidylcholine -> Glycerophosphocholine
10. Glycerophosphocholine -> Choline
11. Choline is linked to Choline + Phosphorylcholine

Gene products (7): Pcyt1a, Pdha1, Ahsg, Ache, Chat, Pemt, Pdha2

Small molecules: Phosphatidylcholine, Pyruvate from Glycolysis, Phosphorylcholine, Acetate, Acetylcholine, Acetyl-CoA, Cytidine Diphosphate Choline, Phosphatidylethanolamine, Choline, Glycerophosphocholine

References:
- Blusztajn JK et al. (1983) Choline and cholinergic neurons. Science. PMID 6867732